7,8-dihydroneopterin triphosphate biosynthesis in Opitutus terrae (strain DSM 11246 / JCM 15787 / PB90-1)

Class: Cofactor biosynthesis

Sub-pathway: 7,8-dihydroneopterin triphosphate from GTP
Step 1 of 1: GTP cyclohydrolase FolE2, gene folE2 (Oter_1567), UniProt B1ZTR5, EC 3.5.4.16
  GTP + H2O = 7,8-dihydroneopterin 3'-triphosphate + formate + H(+) [RHEA:17473]
  Evidence for the pathway: by sequence model
